Type: small molecule
Organism: Homo sapiens

Curated causal relations that act on it:
1. CYP24A1 (1,25-dihydroxyvitamin D(3) 24-hydroxylase, mitochondrial) up-regulates the quantity of [this small molecule] by chemical modification.
  Evidence (PMID 30080183): Homozygous mutations in the vitamin D 24-hydroxylase CYP24A1, the major enzyme responsible for inactivation of 25-hydroxyvitamin D and 1,25-dihydroxyvitamin D, lead to idiopathic infantile hypercalcemia (IIH).
2. calcitriol (small molecule) up-regulates the quantity of [this small molecule] as its precursor.
  Evidence (PMID 30080183): Homozygous mutations in the vitamin D 24-hydroxylase CYP24A1, the major enzyme responsible for inactivation of 25-hydroxyvitamin D and 1,25-dihydroxyvitamin D, lead to idiopathic infantile hypercalcemia (IIH).

Regulated entity: propan-2-ol
Identifier: CHEBI:17824